A compound

[Properties]
- Formula: C26H30O7
- Exact mass: 454.1992
- Mol weight: 454.51

[Classification]
- Phytochemical compounds > Terpenoids > Triterpenoids (C30) > Limonoids

Name of this compound: Obacunone
KEGG compound C08775

[Cross-references]
- CAS: 751-03-1
- PubChem: 10968
- ChEBI: 7713
- KNApSAcK: C00003723
- NIKKAJI: J37.085A
